Olfr372 (MGI:MGI:3030206)
GO-CAM causal activity model. Organism: Mus musculus.

Annotated activities:
- Or2z8 acts causally upstream of or within G protein-coupled receptor signaling pathway [sequence alignment: PMID 14611657]
- Or2z8 acts causally upstream of or within sensory perception of smell [sequence alignment: PMID 14611657]
- Or2z8 has olfactory receptor activity [sequence alignment: PMID 14611657]
Other statements:
- Or2z8 (located in membrane) [sequence alignment: PMID 14611657]